One subsystem of OptFlux repository model iAK692, a genome-scale metabolic model of an organism that the file does not name: 7 reactions and 12 genes.

- acetyl-CoA + malonyl-ACP + H+ → acetoacetyl-ACP + CoA + CO2 in the cytosol. SP0471 (EC 2.3.1.-), encoded by SPLC1_S208270 or SPLC1_S241030 or SPLC1_S250050.
- malonyl-ACP + H+ → acetyl-ACP + CO2 in the cytosol. SP0472, encoded by SPLC1_S010960 or SPLC1_S102760.
- 2 acetyl-CoA ⇌ acetoacetyl-CoA + CoA in the cytosol. SP0473 (EC 2.3.1.9), encoded by SPLC1_S230640.
- acetyl-CoA + acyl-carrier-protein → acetyl-ACP + CoA in the cytosol. SP0666 (EC 2.3.1.180), encoded by SPLC1_S543110 or SPLC1_S010960 or SPLC1_S082700 or SPLC1_S082720 or SPLC1_S102760.
- Hexanoyl-CoA (n-C6:0CoA) + H2O → CoA + Hexanoyl(n-C6:0) + H+ in the cytosol. SP0514 (EC 3.1.2.-), encoded by SPLC1_S532270.
- ATP + CoA + Hexanoyl(n-C6:0) → AMP + Hexanoyl-CoA (n-C6:0CoA) + diphosphate in the cytosol. SP0515 (EC 6.2.1.3), encoded by SPLC1_S370760.
- FAD + Hexanoyl-CoA (n-C6:0CoA) ⇌ FADH2 + trans-Hex-2-enoyl-CoA in the cytosol. SP0516 (EC 1.3.99.3), encoded by SPLC1_S103300.

Genes: SPLC1_S208270, SPLC1_S241030, SPLC1_S250050, SPLC1_S010960, SPLC1_S102760, SPLC1_S230640, SPLC1_S532270, SPLC1_S370760, SPLC1_S103300, SPLC1_S543110, SPLC1_S082700, SPLC1_S082720

Subsystem: Membrane Lipid Metabolism